Pathway figure: Molecular mechanisms of DSC aging
Paper: Decoding Dental Stem Cell Aging: Mechanisms, Therapeutic Strategies, and Beyond. Xinyuan Zhao, et al. Adv Sci (Weinh). 2025 Nov;12(44). PMC12667496, F3
Text mining of the figure suggests these Homo sapiens genes: WNT5A, RUNX2, CTNNB1, GRB2, CCNA2, SIRT7, HDAC6, MSX2, ROR2, NSUN2

Caption: Molecular mechanisms of DSC aging. A) DSC senescence involves disrupted AMPK signaling, with metformin or AICAR modulating autophagy and glucose metabolism. Hyperglycemia accelerates aging via Wnt/β‐catenin, while Wnt5A supports osteogenic differentiation. RUNX2 mutations impair the ERK‐MEK pathway, promoting DPSC aging. B) miRNAs regulate GRB2‐RAS‐MAPK, affecting CCNA2 expression, ROS accumulation, cell cycle, and apoptosis. miR‐6724‐5p and miR‐141‐3p modulate senescence and proliferation via the dopaminergic pathway and YAP signaling. C) DNA, histone, and RNA methylation are key regulators of DSC aging. MSX2 phosphorylation and acetylation modulate osteogenic differentiation and aging, with ROR2 influencing MSX2 stability. HDAC6 regulates PDLSC aging by modulating p27Kip1 acetylation and stability
